Regulon: RbsR regulon
Organism: Paenibacillus sp. JDR-2
Source: RegPrecise 3
Regulator type: Transcription factor
Regulation mode: repressor
Size: 6 genes in 1 operons
Method: comparative genomics reconstruction; positions are relative to the first gene's start codon
Biological process: Ribose utilization
Effector: Ribose
Regulator family: LacI
Regulator locus tag: Pjdr2_3988
Regulog: RbsR - Bacillales

Regulated operons:
Operon rbsR-rbsK-rbsD-rbsA-rbsC-rbsB
  Site: ATGTGTAAACGGTTCCACAT at -37 (score 6.3)
  rbsR (Pjdr2_3988): Transcriptional repressor of ribose utilization, LacI family
  rbsK (Pjdr2_3987): Ribokinase (EC 2.7.1.15)
  rbsD (Pjdr2_3986): D-ribose pyranase (D-ribose mutarotase) (EC 5.5.1.n1)
  rbsA (Pjdr2_3985): Ribose ABC transport system, ATP-binding protein RbsA (TC 3.A.1.2.1)
  rbsC (Pjdr2_3984): Ribose ABC transport system, permease protein RbsC (TC 3.A.1.2.1)
  rbsB (Pjdr2_3983): Ribose ABC transport system, periplasmic ribose-binding protein RbsB (TC 3.A.1.2.1)
